Characterised fungal biosynthetic genes: brassicicene C (FunBGCs)

Organism: Alternaria brassicicola ATCC 96836

Genes, in cluster order
- orf11 (BAI52804.1; 517 aa, +): cytochrome P450 monooxygenase Orf11